Curated chemical-gene interactions, Comparative Toxicogenomics Database
Organism: Mus musculus

The compound results in increased expression of mRNA:
- Abcb4, Abcc3, Abcd3, Abcd4, Acacb, Acad9, Acadm, Acat1, Acot1, Acot12, Acot2, Acox2, Afp, Aifm1, Angptl4, Apoa5, Apoc2, Brca1, Casp7, Coq2, Coq3, Cox15, Cox17, Cpt1a, Cpt2, Ddc, Elovl6, Etfdh, Fasn, Fgf21, Gpt2, Hmgcr, Hnf4a, Htra2, Idh2, Lama2, Lars2, Lpcat3, Lpin3, Lss, Ly6d, Mfn2, Mipep, Mlycd, Mrps12, Ndufc2, Ndufs1, Nr1i2, Park7, Pck2, Pctp, Pdk4, Pdss1, Pdss2, Pex1, Pex10, Pex11a, Pex11b, Pex12, Pex19, Pmm1, Ppara, Ppargc1b, Prdx3, Pxmp4, Rxrg, Sqle, Suclg1, Tafazzin, Tfb1m, Top1mt, Trmu, Vdac2, Xrcc5 (PMID 24489787)
- Acad10, Acot3, Acss2, Aldh3a2, Cd36, Cda, Ces1g, Clpx, Cmbl, Copz2, Cox6b2, Csrp3, Cyp2b10, Cyp4a31, Ech1, Gatb, Gpat3, Gstt2, Gstt3, Hjv, Hscb, Hsd17b11, Htatip2, Khdrbs3, Krt23, Mgst3, Nqo1, Pdzrn3, Pfkfb1, Plaat3, Pltp, Pmvk, Qpct, Rad51b, Retsat, Rtn4, S100a10, Serpinb1a, Siva1, Slc16a11, Slc16a7, Slc4a4, Spc24, Sulf2, Tenm3, Tmem98, Tmtc2, Trib3, Vnn1 (PMID 24535564)
- Atf3, Ddit3, Fabp4, Hspa5, Srebf1, Tnf (PMID 34259586)
- Acaa1a, Acox1, Cyp4a10, Cyp4a14, Ehhadh (PMID 15265979)
- Atf4, Cidea, Cidec, Dnajb9, Dnajc3 (PMID 28962527)
- Kcna4, Kcnab1, Kcne3, Kcnk1 (PMID 15520326)

The compound results in decreased expression of mRNA:
- Adgrf1, Alas2, Aox3, Bco1, C8b, Cyp2c70, Cyp2u1, Cyp39a1, Cyp7b1, Dact1, Dnajb11, Egfr, Enho, Ero1b, F11, Fkbp11, Foxa3, Hsd3b5, Inhba, Mfhas1, Sdr9c7, Serpina11, Serpina12, Serpina3m, Serpina9, Shld2, Slc17a2, Slc41a2, Tff3, Tpst1, Ugt2b38 (PMID 24535564)
- Cacna1c, Gja1, Kcna5, Kcnb1, Kcnd2, Scn1b, Scn4a, Scn5a (PMID 15520326)
- Dgat2, Fabp1, Mlxipl, Srebf1, Vldlr (PMID 28962527)
- Elovl6, Fasn, Scd1 (PMID 34259586)
- Tuba1a (PMID 27015953)

The compound results in increased expression of protein:
- Cidec, Dnajb9 (PMID 28962527)
- Cd36 (PMID 34259586)
- Cdh1 (PMID 26515726)
- Gpt (PMID 25900201)
- Sult2a1 (PMID 23308384)

The compound results in decreased phosphorylation of protein:
- Akt1, Egfr, Gsk3b, Mapk1, Mapk3 (PMID 26515726)

The compound results in decreased expression of protein:
- Elovl6, Fasn, Scd1 (PMID 34259586)
- Cdh2, Snai1 (PMID 26515726)

The compound results in increased phosphorylation of protein:
- Eif2a, Ern1, Lipe (PMID 28962527)
- Eif2s1, Mapk8 (PMID 34259586)

The compound results in increased metabolism of protein:
- Sftpb, Sftpc (PMID 25163675)

The compound results in decreased expression of mRNA alternative form:
- Thra, Thrb (PMID 10445678)

The compound results in decreased activity of protein:
- F3 (PMID 18974383)

The compound affects the expression of protein alternative form:
- Vcan (PMID 26515726)

The compound affects the localization of protein:
- Xbp1 (PMID 28962527)

The compound results in increased splicing of mRNA:
- Xbp1 (PMID 28962527)

Interactions in context:
- ABCB1A protein affects the susceptibility to the compound (PMID 15502009)
- the compound inhibits the reaction [ABCB1A protein results in increased secretion of fluorexon] (PMID 12235267)
- ABCB1B protein affects the susceptibility to the compound (PMID 15502009)
- 1-(3,4-dihydroxyphenyl)-2-thiocyanate-ethanone promotes the reaction [the compound results in increased expression of ATF3 mRNA] (PMID 34259586)
- 1-(3,4-dihydroxyphenyl)-2-thiocyanate-ethanone inhibits the reaction [the compound results in increased expression of ATF4 mRNA] (PMID 28962527, 34259586)
- the compound results in increased expression of and affects the localization of ATF6 protein (PMID 28962527)
- [the compound co-treated with TNF protein] results in increased activity of CASP9 protein (PMID 23042730)
- [the compound co-treated with Dexamethasone] results in increased expression of CCL2 mRNA (PMID 25900201)
- 6-bromoindirubin-3'-oxime inhibits the reaction [the compound results in increased expression of CDH1 protein] (PMID 26515726)
- 1-(3,4-dihydroxyphenyl)-2-thiocyanate-ethanone inhibits the reaction [the compound results in increased expression of CIDEA mRNA] (PMID 28962527)
- DDIT3 gene mutant form inhibits the reaction [the compound results in increased expression of CIDEA mRNA] (PMID 28962527)
- 1-(3,4-dihydroxyphenyl)-2-thiocyanate-ethanone inhibits the reaction [the compound results in increased expression of CIDEC mRNA] (PMID 28962527)
- 4-phenylbutyric acid inhibits the reaction [the compound results in increased expression of CIDEC mRNA] (PMID 28962527)
- DDIT3 gene mutant form inhibits the reaction [the compound results in increased expression of CIDEC mRNA] (PMID 28962527)
- DDIT3 gene mutant form inhibits the reaction [the compound results in increased expression of CIDEC protein] (PMID 28962527)
- the compound inhibits the reaction [Dexamethasone results in increased expression of CXCL2 mRNA] (PMID 25900201)
- 1-(3,4-dihydroxyphenyl)-2-thiocyanate-ethanone inhibits the reaction [the compound results in increased expression of DDIT3 mRNA] (PMID 28962527)
- the compound results in increased expression of and affects the localization of DDIT3 protein (PMID 28962527)
- DDIT3 gene mutant form inhibits the reaction [the compound results in increased expression of DNAJB9 mRNA] (PMID 28962527)
- DDIT3 gene mutant form inhibits the reaction [the compound results in increased splicing of XBP1 mRNA] (PMID 28962527)
- DDIT3 gene mutant form results in decreased susceptibility to the compound (PMID 28962527)
- 1-(3,4-dihydroxyphenyl)-2-thiocyanate-ethanone inhibits the reaction [the compound results in increased expression of DNAJB9 mRNA] (PMID 28962527, 34259586)
- 4-phenylbutyric acid inhibits the reaction [the compound results in increased expression of DNAJB9 mRNA] (PMID 28962527)
- 1-(3,4-dihydroxyphenyl)-2-thiocyanate-ethanone inhibits the reaction [the compound results in increased expression of DNAJC3 mRNA] (PMID 28962527, 34259586)
- the compound affects the reaction [VCAN protein alternative form affects the phosphorylation of EGFR protein] (PMID 26515726)
- 1-aminobenzotriazole promotes the reaction [the compound promotes the reaction [Dexamethasone results in increased expression of GPT protein]] (PMID 25900201)
- the compound promotes the reaction [Dexamethasone results in increased expression of GPT protein] (PMID 25900201)
- [Dexamethasone results in increased susceptibility to the compound] which results in increased expression of GPT protein (PMID 25900201)
- gadolinium chloride inhibits the reaction [the compound promotes the reaction [Dexamethasone results in increased expression of GPT protein]] (PMID 25900201)
- 1-(3,4-dihydroxyphenyl)-2-thiocyanate-ethanone inhibits the reaction [the compound results in increased expression of HSPA5 mRNA] (PMID 34259586)
- the compound promotes the reaction [Dexamethasone results in decreased expression of IL18 mRNA] (PMID 25900201)
- [the compound co-treated with Dexamethasone] results in decreased expression of IL1B mRNA (PMID 25900201)
- INS inhibits the reaction [the compound results in increased phosphorylation of LIPE protein] (PMID 28962527)
- MAP2K1 protein inhibits the reaction [the compound results in decreased expression of SNAI1 protein] (PMID 26515726)
- PPARA protein results in increased susceptibility to the compound (PMID 15265979)
- the compound affects the reaction [VCAN protein alternative form affects the expression of SNAI1 protein] (PMID 26515726)
- 1-(3,4-dihydroxyphenyl)-2-thiocyanate-ethanone inhibits the reaction [the compound results in increased splicing of XBP1 mRNA] (PMID 28962527)

Effects on cell and tissue processes:
- the compound results in increased apoptotic chromosome condensation, in Liver, Cell Nucleus (PMID 30685923)
- the compound results in increased apoptotic process, in Liver (PMID 34259586)
- the compound results in decreased cell chemotaxis, in Breast, Cell Line, Tumor (PMID 26515726)
- MAP2K1 protein inhibits the reaction [the compound results in decreased cell chemotaxis], in Breast, Cell Line, Tumor (PMID 26515726)
- 2-methyl-3-(2-((4-nitrooxybutyloxy)carbonyl)vinyl)phenyl ursodeoxycholic acid ester affects the reaction [the compound results in increased cell death], in Hepatocytes, Cells, Cultured (PMID 17487265)
- [alpha-Tocopherol co-treated with 2-methyl-3-(2-((4-nitrooxybutyloxy)carbonyl)vinyl)phenyl ursodeoxycholic acid ester] inhibits the reaction [the compound results in increased cell death], in Hepatocytes, Cells, Cultured (PMID 17487265)
- [alpha-Tocopherol co-treated with Ursodeoxycholic Acid] inhibits the reaction [the compound results in increased cell death], in Hepatocytes, Cells, Cultured (PMID 17487265)
- alpha-Tocopherol inhibits the reaction [the compound results in increased cell death], in Hepatocytes, Cells, Cultured (PMID 17487265)
- the compound results in increased cell death, in Hepatocytes, Cells, Cultured (PMID 17487265)
- Ursodeoxycholic Acid affects the reaction [the compound results in increased cell death], in Hepatocytes, Cells, Cultured (PMID 17487265)
- the compound results in increased cellular response to UV-A, in BALB 3T3 Cells (PMID 28389280)
- [the compound results in increased cellular response to UV-A] which results in increased positive regulation of cell death, in BALB 3T3 Cells (PMID 28389280)
- the compound results in increased cholesterol biosynthetic process, in Serum (PMID 24535564)
- the compound affects fatty acid metabolic process, in Serum (PMID 34259586)
- the compound affects fatty acid metabolic process, in Liver (PMID 34259586)
- [the compound affects fatty acid metabolic process] which results in decreased abundance of cis-vaccenic acid, in Serum (PMID 34259586)
- [the compound affects fatty acid metabolic process] which results in decreased abundance of Oleic Acid, in Serum (PMID 34259586)
- [the compound affects fatty acid metabolic process] which results in increased abundance of Fatty Acids, Nonesterified, in Serum (PMID 34259586)
- [the compound affects fatty acid metabolic process] which results in increased abundance of Fatty Acids, Nonesterified, in Liver (PMID 34259586)
- the compound results in decreased lipid biosynthetic process, in Adipose Tissue (PMID 34259586)
- 1-(3,4-dihydroxyphenyl)-2-thiocyanate-ethanone inhibits the reaction [the compound results in increased lipid catabolic process], in 3T3-L1 Cells, Adipocytes (PMID 34259586)
- the compound results in increased lipid catabolic process, in Adipose Tissue (PMID 34259586)
- the compound results in increased lipid catabolic process, in 3T3-L1 Cells, Adipocytes (PMID 34259586)
- the compound results in increased lipid droplet formation, in Hepatocytes, Cell Line (PMID 28962527)
- the compound results in increased lipid droplet formation, in Liver (PMID 34259586)
- the compound results in increased lipoprotein biosynthetic process, in Serum (PMID 24535564)
- the compound results in decreased lysosome organization, in Liver, Lysosomes (PMID 30685923)
- 2-methyl-3-(2-((4-nitrooxybutyloxy)carbonyl)vinyl)phenyl ursodeoxycholic acid ester affects the reaction [the compound results in increased membrane lipid catabolic process], in Hepatocytes, Cells, Cultured (PMID 17487265)
- alpha-Tocopherol inhibits the reaction [the compound results in increased membrane lipid catabolic process], in Hepatocytes, Cells, Cultured (PMID 17487265)
- the compound results in increased membrane lipid catabolic process, in Hepatocytes, Cells, Cultured (PMID 17487265)
- the compound results in decreased mitochondrion organization, in Liver, Mitochondria (PMID 30685923)
- the compound results in decreased negative regulation of ATP biosynthetic process, in Heart Atria, Myocytes, Cardiac, Cell Line (PMID 37661063)
- the compound results in decreased negative regulation of fatty acid oxidation, in Heart Atria, Myocytes, Cardiac, Cell Line (PMID 37661063)
- the compound results in decreased negative regulation of mitochondrial membrane potential, in Heart Atria, Myocytes, Cardiac, Cell Line (PMID 37661063)
- the compound results in increased negative regulation of oxidative phosphorylation, in Heart Atria, Myocytes, Cardiac, Cell Line (PMID 37661063)
- the compound affects phospholipid metabolic process, in Pulmonary Alveoli, Epithelial Cells (PMID 25163675)
- the compound results in increased positive regulation of apoptotic process, in Pulmonary Alveoli, Epithelial Cells (PMID 25163675)
- the compound results in increased positive regulation of apoptotic process, in Hepatocytes (PMID 28962527)
- DDIT3 gene mutant form inhibits the reaction [the compound results in increased positive regulation of apoptotic process], in Hepatocytes (PMID 28962527)
- the compound results in increased positive regulation of cell death, in Frontal Lobe, Cells, Cultured (PMID 25659768)
- the compound results in increased positive regulation of cell death, in Myocytes, Cardiac, Cells, Cultured (PMID 25479353)
- the compound results in increased positive regulation of cell death, in Neural Stem Cells, Cell Line, Tumor (PMID 25479353)
- the compound results in increased positive regulation of cell death, in Embryonic Stem Cells, Cells, Cultured (PMID 27015953)
- the compound results in increased positive regulation of cell death, in Neural Stem Cells, Cells, Cultured (PMID 27015953)
- the compound results in increased positive regulation of endoplasmic reticulum unfolded protein response, in Hepatocytes, Cell Line (PMID 28962527)
- DDIT3 gene mutant form inhibits the reaction [the compound results in increased positive regulation of endoplasmic reticulum unfolded protein response], in Liver (PMID 28962527)
- the compound results in increased positive regulation of glycolytic process, in Heart Atria, Myocytes, Cardiac, Cell Line (PMID 37661063)
- the compound results in increased positive regulation of reactive oxygen species biosynthetic process, in Heart Atria, Myocytes, Cardiac, Cell Line (PMID 37661063)
- the compound affects regulation of autophagy, in Heart Atria, Myocytes, Cardiac, Cell Line (PMID 37661063)
- 2-methyl-3-(2-((4-nitrooxybutyloxy)carbonyl)vinyl)phenyl ursodeoxycholic acid ester affects the reaction [the compound results in increased response to oxidative stress], in Hepatocytes, Cells, Cultured (PMID 17487265)
- the compound results in increased response to oxidative stress, in Hepatocytes, Cells, Cultured (PMID 17487265)
- Ascorbic Acid inhibits the reaction [the compound results in increased response to oxidative stress], in Hepatocytes, Cells, Cultured (PMID 17487265)
- Butylated Hydroxytoluene inhibits the reaction [the compound results in increased response to oxidative stress], in Hepatocytes, Cells, Cultured (PMID 17487265)
- Vitamin E inhibits the reaction [the compound results in increased response to oxidative stress], in Hepatocytes, Cells, Cultured (PMID 17487265)
- the compound affects surfactant homeostasis, in Pulmonary Alveoli, Epithelial Cells (PMID 25163675)
- the compound inhibits the reaction [Dexamethasone results in increased testosterone 6-beta-hydroxylase activity], in Liver (PMID 25900201)
- [the compound co-treated with Dexamethasone] results in increased triglyceride biosynthetic process, in Plasma (PMID 25900201)
- the compound results in decreased triglyceride biosynthetic process, in Serum (PMID 24535564)
- the compound results in increased triglyceride biosynthetic process, in Liver (PMID 24535564)
- the compound affects triglyceride metabolic process, in Serum (PMID 34259586)
- [the compound affects triglyceride metabolic process] which results in decreased abundance of Triglycerides, in Serum (PMID 34259586)
- the compound results in decreased wound healing, spreading of cells, in Breast, Cell Line, Tumor (PMID 26515726)

Compound: Amiodarone (MeSH D000638)
